1,2-Diacyl-sn-glycerol dihexadecanoyl (cpd15309) in ModelSEED biochemistry

formula C35H68O5, charge 0, mass 568.0

Synonyms: 1,2-Diacyl-sn-glycerol (dihexadecanoyl, n-C16:0)

BiGG 12dgr160

Formed in:
- 1,2-Diacyl-sn-glycerol dihexadecanoyl [outside] <=> 1,2-Diacyl-sn-glycerol dihexadecanoyl [inside] (rxn07915)
- H2O + 1,2-dihexadecanoyl-sn-glycerol 3-phosphate <=> Phosphate + H+ + 1,2-Diacyl-sn-glycerol dihexadecanoyl (rxn09065, EC 3.1.3.4)
- H2O + 1-Phosphatidyl-myo-inositol <=> H+ + Inositol 1-phosphate + 1,2-Diacyl-sn-glycerol dihexadecanoyl (rxn10633)
- H2O + phosphatidyl-1D-myo-inositol-C160 <=> H+ + Inositol 1-phosphate + 1,2-Diacyl-sn-glycerol dihexadecanoyl (rxn13518)
Consumed in:
- ATP + 1,2-Diacyl-sn-glycerol dihexadecanoyl <=> ADP + 1,2-dihexadecanoyl-sn-glycerol 3-phosphate (rxn08297, EC 2.7.1.107)
- UDP-glucose + 1,2-Diacyl-sn-glycerol dihexadecanoyl <=> UDP + H+ + Monoglucosyl-1,2 dipalmitoylglycerol (rxn10280)
- UDP-6-sulfoquinovose + 1,2-Diacyl-sn-glycerol dihexadecanoyl <=> UDP + H+ + Sulfoquinovosyldiacylglycerol (dihexadecanoyl, n-C16:0) (rxn35088)